Source: MetaCyc pathway diagram

Processes:
1. A(H2) + (+)-cis-abscisic aldehyde => cis-abscisic alcohol + A
2. cis-abscisic alcohol => trans-abscisic alcohol
3. H2O + 2 NAD(P)+ + trans-abscisic alcohol => 2-trans-abscisate + 3 H+ + 2 NAD(P)H
4. cis-abscisic alcohol + 2 NAD(P)+ + H2O => 3 H+ + 2-cis-abscisate + 2 NAD(P)H

The pathway described above is: abscisic acid biosynthesis shunt

Identifier: PWY4FS-17
